# cardiotrophin 2
KEGG ortholog K24382
Symbol: CTF2

[Pathways]
Cytokine-cytokine receptor interaction (map04060)
JAK-STAT signaling pathway (map04630)

[Functional classification]
KEGG Orthology (KO) > Brite Hierarchies > Protein families: signaling and cellular processes > Cytokines and neuropeptides
Cytokines and neuropeptides > Cytokines > CSF and other factors

[Genes in model organisms]
Mus musculus (house mouse): Ctf2
Rattus norvegicus (rat): Ctf2

[References]
Derouet D et al. Neuropoietin, a new IL-6-related cytokine signaling through the ciliary neurotrophic factor receptor. Proc Natl Acad Sci U S A 101:4827-32 (2004) doi:10.1073/pnas.0306178101
